Organism: Methanopyrus kandleri (strain AV19 / DSM 6324 / JCM 9639 / NBRC 100938)

Sub-pathway: 5-aminolevulinate from L-glutamyl-tRNA(Glu)
Step 1 of 2: Glutamyl-tRNA reductase, gene hemA (MK0200), UniProt Q9UXR8, EC 1.2.1.70
  (S)-4-amino-5-oxopentanoate + tRNA(Glu) + NADP(+) = L-glutamyl-tRNA(Glu) + NADPH + H(+) [RHEA:12344]
  Regulation: Inhibited by heavy metal compounds, Zn(2+), and heme. Also competitively inhibited by glutamycin.
Step 2 of 2: Glutamate-1-semialdehyde 2,1-aminomutase, gene hemL (MK0280), UniProt Q8TYL6, EC 5.4.3.8
  (S)-4-amino-5-oxopentanoate = 5-aminolevulinate [RHEA:14265]
  Cofactors: pyridoxal 5'-phosphate
  Location: Cytoplasm
  Evidence for the pathway: by sequence model

Sub-pathway: coproporphyrinogen-III from 5-aminolevulinate
Step 2 of 4: Probable porphobilinogen deaminase, gene hemC (MK0746), UniProt Q8TXC8, EC 2.5.1.61
  4 porphobilinogen + H2O = hydroxymethylbilane + 4 NH4(+) [RHEA:13185]
  Cofactors: dipyrromethane
  Evidence for the pathway: by sequence model

Pathway: protoporphyrin-IX biosynthesis (porphyrin-containing compound metabolism) in Methanopyrus kandleri (strain AV19 / DSM 6324 / JCM 9639 / NBRC 100938).
